Protoporphyrin-IX biosynthesis in Legionella pneumophila subsp. pneumophila (strain Philadelphia 1 / ATCC 33152 / DSM 7513)

Class: Porphyrin-containing compound metabolism

Sub-pathway: 5-aminolevulinate from L-glutamyl-tRNA(Glu)
Step 1 of 2: Glutamyl-tRNA reductase, gene hemA (lpg2335), UniProt Q5ZT30, EC 1.2.1.70
  (S)-4-amino-5-oxopentanoate + tRNA(Glu) + NADP(+) = L-glutamyl-tRNA(Glu) + NADPH + H(+) [RHEA:12344]
  Function: Catalyzes the NADPH-dependent reduction of glutamyl-tRNA(Glu) to glutamate 1-semialdehyde (GSA).
  Evidence for the pathway: by sequence model
Step 2 of 2: Glutamate-1-semialdehyde 2,1-aminomutase, gene hemL (lpg1534), UniProt Q5ZVA6, EC 5.4.3.8
  (S)-4-amino-5-oxopentanoate = 5-aminolevulinate [RHEA:14265]
  Cofactors: pyridoxal 5'-phosphate
  Location: Cytoplasm
  Evidence for the pathway: by sequence model

Sub-pathway: coproporphyrinogen-III from 5-aminolevulinate
Step 2 of 4: Porphobilinogen deaminase, gene hemC (lpg2735), UniProt Q5ZRY6, EC 2.5.1.61
  4 porphobilinogen + H2O = hydroxymethylbilane + 4 NH4(+) [RHEA:13185]
  Cofactors: dipyrromethane
  Evidence for the pathway: by sequence model
Step 4 of 4: Uroporphyrinogen decarboxylase, gene hemE (lpg2028), UniProt Q5ZTY0, EC 4.1.1.37
  uroporphyrinogen III + 4 H(+) = coproporphyrinogen III + 4 CO2 [RHEA:19865]
  Location: Cytoplasm
  Evidence for the pathway: by sequence model

Sub-pathway: protoporphyrinogen-IX from coproporphyrinogen-III (O2 route)
Step 1 of 1: Oxygen-dependent coproporphyrinogen-III oxidase, gene hemF (lpg1215), UniProt Q5ZW72, EC 1.3.3.3
  coproporphyrinogen III + O2 + 2 H(+) = protoporphyrinogen IX + 2 CO2 + 2 H2O [RHEA:18257]
  Cofactors: a divalent metal cation
  Location: Cytoplasm
  Function: Involved in the heme biosynthesis. Catalyzes the aerobic oxidative decarboxylation of propionate groups of rings A and B of coproporphyrinogen-III to yield the vinyl groups in protoporphyrinogen-IX.
  Evidence for the pathway: by sequence model
